Organism: Homo sapiens
Category: Metabolite Pathway / Drug Action

Compounds and other labels in the diagram
Anastrozole

Pathway: Anastrozole Drug Metabolism Action Pathway (SMP0143635, PW145303)